MNXR160207: reaction in the MetaNetX namespace

Reaction: 3-Phosphonopyruvate (MNXM1093506) = CO2 (MNXM13) + phosphonoacetaldehyde (MNXM803)
Not balanced or not checked.

The same reaction in each source database:
- BiGG P3PCL: CO2 CO2 + 2 H+ + Phosphonoacetaldehyde = 3-Phosphonopyruvate
